Non-canonical activation of HH-GLI signaling by oncogenic pathways
Non-canonical Hedgehog Signaling Pathway in Cancer: Activation of GLI Transcription Factors Beyond Smoothened. Silvia Pietrobono, et al. Front Genet. 2019;10:556. PMC6581679, F3

Non-canonical activation of HH-GLI signaling by oncogenic pathways. Schematic diagram of GLI1/2 and their positive (green) and negative regulators (red). EWS/FLI, SMAD3, miR-326 and miR-361 are only direct transcriptional regulators of GLI1/2. BRD4, HDACs and SRF-MKL1 regulate both GLI1/2 expression and transcriptional activity. See text for details. Abbreviations: AKT, protein kinase B; aPKCι/λ, atypical protein kinase Cι/λ; BRD4, bromodomain-containing protein 4; β-TrCP, β-transducin repeat-containing protein; DYRK1/2, dual specificity tyrosine-phosphorylation-regulated kinase 1/2; EWS/FLI, Ewing Sarcoma/Friend Leukemia Integration 1; GSK3β, glycogen synthase kinase 3β; HDAC, histone deacetylase; IKKβ, inhibitor of nuclear factor kappa-B kinase subunit β; MEK, MAPK (Mitogen-activated protein kinase)/ERK (extracellular signal-regulated kinase) kinase; PI3K, phosphoinositide 3-kinase; PRMT1/5, protein arginine methyltransferases 1/5; SRF-MKL1, serum response factor-megakaryoblastic leukemia 1; S6K1, ribosomal protein S6 kinase 1; WIP1, wild-type p53-induced phosphatase 1.

Automatic matches of the figure's words to Homo sapiens gene names (unchecked): EGFR, GSK3B, MTOR, GLI1, GLI2, NUMB, DYRK1A, DYRK2, SOX9, BRD4, DYRK1B, SMAD3
